Organism: Rattus norvegicus
Source: CORUM 5.0

Subunits:
- H3-3b
- Tacr3

Complex: H3-3b-Tacr3 complex